L-tyrosyl-[protein] + NAD(+) = O-(ADP-D-ribosyl)-L-tyrosyl-[protein] + nicotinamide + H(+)
Rhea reaction RHEA:58236

Participants:
- L-tyrosyl-[protein]: GENERIC:10136; reactive part L-tyrosine residue (CHEBI:46858)
- NAD(+) [NAD(1−)]: CHEBI:57540; formula C21H26N7O14P2, charge -1; SMILES NC(=O)c1ccc[n+]([C@@H]2O[C@H](COP(=O)([O-])OP(=O)([O-])OC[C@H]3O[C@@H](n4cnc5c(N)ncnc54)[C@H](O)[C@@H]3O)[C@@H](O)[C@H]2O)c1
- O-(ADP-D-ribosyl)-L-tyrosyl-[protein]: GENERIC:15092; reactive part O-(ADP-D-ribosyl)-L-tyrosine residue (CHEBI:142557)
- nicotinamide: CHEBI:17154; formula C6H6N2O, charge 0; SMILES NC(=O)c1cccnc1
- H(+) [hydron]: CHEBI:15378; formula H, charge 1; SMILES [H+]
Reaction SMILES (left to right): *N[C@@H](CC1=CC=C(O)C=C1)C(*)=O.NC(=O)C1=CC=C[N+]([C@@H]2O[C@H](COP(=O)([O-])OP(=O)([O-])OC[C@H]3O[C@@H](N4C=NC5=C4N=CN=C5N)[C@H](O)[C@@H]3O)[C@@H](O)[C@H]2O)=C1>>*N[C@@H](CC1=CC=C(OC2O[C@H](COP(=O)([O-])OP(=O)([O-])OC[C@H]3O[C@@H](N4C=NC5=C4N=CN=C5N)[C@H](O)[C@@H]3O)[C@@H](O)[C@H]2O)C=C1)C(*)=O.NC(=O)C1=CC=CN=C1.[H+]
Status: approved, chemically balanced.
Gene Ontology function: GO:0140808 NAD+-protein-tyrosine ADP-ribosyltransferase activity

Enzymes curated in Swiss-Prot (9 proteins, 9 organisms):
- Bos taurus (Bovine): PARP1, Poly [ADP-ribose] polymerase 1 (P18493; physiological direction left-to-right; by similarity)
- Cricetulus griseus (Chinese hamster) (Cricetulus barabensis griseus): PARP1, Poly [ADP-ribose] polymerase 1 (Q9R152; physiological direction left-to-right; by similarity)
- Danio rerio (Zebrafish) (Brachydanio rerio): parp1, Poly [ADP-ribose] polymerase 1 (Q5RHR0; physiological direction left-to-right; by similarity)
- Gallus gallus (Chicken): PARP1, Poly [ADP-ribose] polymerase 1 (P26446; physiological direction left-to-right; by similarity)
- Homo sapiens (Human): PARP1, Poly [ADP-ribose] polymerase 1 (P09874; physiological direction left-to-right; curator inference; PMID:29954836, PMID:30257210)
- Mus musculus (Mouse): Parp1, Poly [ADP-ribose] polymerase 1 (P11103; physiological direction left-to-right; by similarity)
- Oncorhynchus masou (Cherry salmon) (Masu salmon): parp1, Poly [ADP-ribose] polymerase 1 (Q08824; physiological direction left-to-right; by similarity)
- Rattus norvegicus (Rat): Parp1, Poly [ADP-ribose] polymerase 1 (P27008; physiological direction left-to-right; by similarity)
- Xenopus laevis (African clawed frog): parp1, Poly [ADP-ribose] polymerase 1 (P31669; physiological direction left-to-right; by similarity)

Literature: PMID:30257210
